Relations of Homo sapiens TNFRSF9 in Comparative Toxicogenomics Database, through Pathway Commons
Gene-to-gene relations here were derived automatically, often by joining two papers through a shared chemical. They need not mean that one gene acts on the other.

TNFRSF9 has its expression controlled by BRCA1 [PMID 25522274]; CDKN1A [PMID 18483502]; FOXO3; TNF [PMID 30096344].
TNFRSF9 is affected by (-)-demecolcine [PMID 23649840]; (-)-epigallocatechin 3-gallate [PMID 22079256]; 17beta-estradiol [PMID 20106945]; 2,3,7,8-tetrachlorodibenzodioxine [PMID 14761676, 15310856, 21570461, 22298810, 26377647, 33387578 and 1 more]; 2-tert-butylhydroquinone [PMID 35724838]; 3,3',4,4',5-pentachlorobiphenyl [PMID 35618242]; 3,3',5-triiodo-L-thyronine [PMID 14761676]; 4,4'-sulfonyldiphenol [PMID 30951980, 33312107]; 8'-apo-beta,psi-caroten-8'-al [PMID 17034753]; Arsenic Trioxide [PMID 16010437, 17530438, 27829220]; Bardoxolone methyl [PMID 35724838]; CGP 52608 [PMID 28238834]; N(alpha)-methyl-L-tryptophan [PMID 31054353]; N-Nitrosopyrrolidine [PMID 32234424]; O-methyleugenol [PMID 32234424]; S-(1,2-dichlorovinyl)-L-cysteine [PMID 35811015]; Vincristine [PMID 23649840]; Zinc deficiency [PMID 16979875, 18593933]; aldehyde [PMID 25014914]; all-trans-retinoic acid [PMID 20488242, 33167477]; andrographolide [PMID 35724838]; aripiprazole [PMID 31476115]; aristolochic acid A [PMID 33212167]; arsenite(3-) [PMID 22959463]; benzo[a]pyrene [PMID 19181443, 27901495, 32234424].
TNFRSF9 is affected by beta-carotene [PMID 17034753]; beta-naphthoflavone [PMID 32858204]; bisphenol A [PMID 26063408, 31601247, 33312107]; bisphenol F [PMID 33312107]; butanal [PMID 26079696]; chenodeoxycholic acid [PMID 33819548]; cisplatin [PMID 18483502, 27392435]; cobalt dichloride [PMID 17553155, 24386269]; cyclosporin A [PMID 20106945, 27989131, 34681664]; deoxycholic acid [PMID 33819548]; disodium selenite [PMID 18175754]; doxorubicin [PMID 29803840]; epichlorohydrin [PMID 22723965]; ethanol [PMID 26470730]; folic acid [PMID 22975265, 24657277]; formaldehyde [PMID 23649840]; fulvestrant [PMID 31601247]; glycochenodeoxycholic acid [PMID 33819548]; glycocholic acid [PMID 33819548]; glycodeoxycholic acid [PMID 33819548]; gold molecular entity [PMID 30096344]; hydroquinone [PMID 22723965]; lipopolysaccharide [PMID 35811015]; metformin [PMID 29309887]; methotrexate [PMID 17400583, 18483502, 24657277].
TNFRSF9 is affected by ozone [PMID 31476115]; paclitaxel [PMID 29309887]; paracetamol [PMID 29067470, 33819548]; paraquat [PMID 18836921, 32680482]; pentanal [PMID 26079696]; perfluorononanoic acid [PMID 32588087]; perfluorooctanoic acid [PMID 36326898]; phorbol 13-acetate 12-myristate [PMID 16979875]; polychlorobiphenyl [PMID 14761676]; potassium chromate [PMID 22079256]; propanal [PMID 26079696]; sarin [PMID 19522546]; silicon dioxide [PMID 23806026, 25351596, 25895662, 29341224, 36403901]; silver molecular entity [PMID 30096344]; styrene oxide [PMID 22723965]; sulforaphane [PMID 35724838]; tartrazine [PMID 33819548]; temozolomide [PMID 31758290]; triclosan [PMID 33819548, 34681664]; uranium atom [PMID 15672453]; zoledronic acid [PMID 19036117, 24714768].
TNFRSF9 is in a complex with RORA.